SUC transport in Thermotoga maritima MSB8
Subsystem of Published model T_Maritima, a genome-scale metabolic model of Thermotoga maritima MSB8. It holds 1 reaction.
The model file names no subsystems; reactions are grouped by the subsystem or pathway that their identifiers have in BiGG, VMH, KEGG or MetaCyc, so a group may be only a fragment of its pathway.

1. sucrose transport in via ABC transport (SUCRabc)
   ATP [cytoplasm] + H2O [cytoplasm] + Sucrose [extracellular] → ADP [cytoplasm] + H+ [cytoplasm] + Phosphate [cytoplasm] + Sucrose [cytoplasm]